ITGA9: pathway-derived functional interactions
Reactome functional interaction network. Organism: Homo sapiens.

ITGA9 acts on [activation] SRC.
ITGA9 acts on [catalysis, same complex] FYN.
ITGA9 is acted on by [catalysis, same complex, shared input] PTK2, PTK2B.
ITGA9 is functionally linked, without direction, to [same complex, shared input] ACTB, ACTBL2, ACTG1, ACTN1, ACTN2, ACTN4, ADAM12, ADAM15, ADAM2, ADAM8, CAV1, COL10A1, COL11A1, COL11A2, COL12A1, COL13A1, COL14A1, COL15A1, COL16A1, COL17A1, COL1A1, COL1A2, COL20A1, COL27A1, COL2A1, COL3A1, COL4A1, COL4A2, COL4A3, COL4A4, COL4A5, COL4A6, COL5A1, COL5A2, COL5A3, COL6A1, COL6A2, COL6A3, COL8A1, COL8A2, COL9A1, COL9A2, COL9A3, CSF2, CSF2RA, F13A1, FLNA, FLNB, FN1, L1CAM, LAMA1, LAMA2, LAMA3, LAMA4, LAMA5, LAMB1, LAMB2, LAMB3, LAMB4, LAMC1, LAMC2, LAMC3, NTN4, PXN, SAT1, SPP1, TGM2, TNC, VCAM1, VCL, VEGFA, VEGFC, VEGFD.
ITGA9 is functionally linked, without direction, to [same complex] ITGB1, ITGB2, ITGB4, ITGB5, ITGB6, ITGB7, ITGB8, ITGBL1.
ITGA9 is functionally linked, without direction, to [shared input] LIMS1, PARVA, PARVB.